MNXR203208: reaction in the MetaNetX namespace

Reaction: leukotriene A4 (MNXM1371766) + H2O (WATER) = (5S,6R)-dihydroxy-(7E,9E,11Z,14Z)-eicosatetraenoate (MNXM38419)
Mass and charge balanced.

The same reaction in each source database:
- Rhea 80591: leukotriene A4 + H2O = (5S,6R)-dihydroxy-(7E,9E,11Z,14Z)-eicosatetraenoate
